Peptide metabolism in Homo sapiens
Subsystem of Recon3D flux-consistent model, a genome-scale metabolic model of Homo sapiens, version 3.01. It holds 242 reactions.

1. Metabolism (Formation/Degradation) of AlaArgCys (ALAARGCYSr)
   2 Water + Alanyl-Arginyl-Cysteine ⇌ L-Alanine + L-Cysteine + L-Arginine  (cytosol)

2. Metabolism (Formation/Degradation) of AlaArgGly (ALAARGGLYr)
   2 Water + Alanyl-Arginyl-Glycine ⇌ L-Alanine + Glycine + L-Arginine  (cytosol)

3. Metabolism (Formation/Degradation) of AlaAsnLeu (ALAASNLEUr)
   2 Water + Alanyl-Asparaginyl-Leucine ⇌ L-Alanine + L-Asparagine + L-Leucine  (cytosol)

4. Metabolism (Formation/Degradation) of AlaGlyLys (ALAGLYLYSr)
   2 Water + Alanyl-Glycyl-Lysine ⇌ L-Alanine + Glycine + L-Lysine  (cytosol)

5. Metabolism (Formation/Degradation) of AlaHisAla (ALAHISALAr)
   2 Water + Alanyl-Histidyl-Alanine ⇌ 2 L-Alanine + L-Histidine  (cytosol)

6. Metabolism (Formation/Degradation) of AlaLysThr (ALALYSTHRr)
   2 Water + Alanyl-Lysine-Threonine ⇌ L-Alanine + L-Threonine + L-Lysine  (cytosol)

7. Metabolism (Formation/Degradation) of ArgAlaPhe (ARGALAPHEr)
   2 Water + Arginyl-Alanine-Phenylalanine ⇌ L-Alanine + L-Arginine + L-Phenylalanine  (cytosol)

8. Metabolism (Formation/Degradation) of ArgAlaThr (ARGALATHRr)
   2 Water + Arginyl-Alanyl-Threonine ⇌ L-Alanine + L-Threonine + L-Arginine  (cytosol)

9. Metabolism (Formation/Degradation) of AspAlaArg (ASPALAARGr)
   2 Water + Asparaginyl-Alanyl-Arginine ⇌ L-Aspartate + L-Alanine + L-Arginine  (cytosol)

10. Metabolism (Formation/Degradation) of GluTrpAla (GLUTRPALAr)
   2 Water + Glutamyl-Tryptophanyl-Alanine ⇌ L-Glutamate + L-Alanine + L-Tryptophan  (cytosol)

11. Metabolism (Formation/Degradation) of HisGlnAla (HISGLNALAr)
   2 Water + Histidyl-Glutaminyl-Alanine ⇌ L-Alanine + L-Glutamine + L-Histidine  (cytosol)

12. Metabolism (Formation/Degradation) of HisLysAla (HISLYSALAr)
   2 Water + Histidyl-Lysyl-Alanine ⇌ L-Alanine + L-Lysine + L-Histidine  (cytosol)

13. Metabolism (Formation/Degradation) of LeuAlaArg (LEUALAARGr)
   2 Water + Leucyl-Alanyl-Arginine ⇌ L-Alanine + L-Arginine + L-Leucine  (cytosol)

14. Metabolism (Formation/Degradation) of PheLysAla (PHELYSALAr)
   2 Water + Phenylalanyl-Lysyl-Alanine ⇌ L-Alanine + L-Lysine + L-Phenylalanine  (cytosol)

15. Metabolism (Formation/Degradation) of SerArgAla (SERARGALAr)
   2 Water + Seryl-Arginyl-Alanine ⇌ L-Alanine + L-Serine + L-Arginine  (cytosol)

16. Metabolism (Formation/Degradation) of TrpAlaPro (TRPALAPROr)
   2 Water + Tryptophanyl-Alanyl-Proline ⇌ L-Alanine + L-Tryptophan + L-Proline  (cytosol)

17. Metabolism (Formation/Degradation) of TrpArgAla (TRPARGALAr)
   2 Water + Tryptophanyl-Arginyl-Alanine ⇌ L-Alanine + L-Arginine + L-Tryptophan  (cytosol)

18. Metabolism (Formation/Degradation) of TyrAla (TYRALAr)
   Water + Tyrosyl-Alanine ⇌ L-Alanine + L-Tyrosine  (cytosol)

19. Metabolism (Formation/Degradation) of TyrAlaPhe (TYRALAPHEr)
   2 Water + Tyrosyl-Alaninyl-Phenylalanine ⇌ L-Alanine + L-Tyrosine + L-Phenylalanine  (cytosol)

20. Metabolism (Formation/Degradation) of ArgLeuPhe (ARGLEUPHEr)
   2 Water + Arginyl-Leucyl-Phenylalanine ⇌ L-Arginine + L-Leucine + L-Phenylalanine  (cytosol)

21. Metabolism (Formation/Degradation) of ArgAlaAla (ARGALAALAr)
   L-Arginine + D-Alanyl-D-Alanine ⇌ Water + Arginyl-Alanyl-Alanine  (cytosol)

22. Metabolism (Formation/Degradation) of ArgArg (ARGARGr)
   Water + Arginyl-Arginine ⇌ 2 L-Arginine  (cytosol)

23. Metabolism (Formation/Degradation) of ArgArgLys (ARGARGLYSr)
   2 Water + Arginyl-Arginyl-Lysine ⇌ L-Lysine + 2 L-Arginine  (cytosol)

24. Metabolism (Formation/Degradation) of ArgArgMet (ARGARGMETr)
   2 Water + Arginyl-Arginyl-Metheonine ⇌ 2 L-Arginine + L-Methionine  (cytosol)

25. Metabolism (Formation/Degradation) of ArgCysGly (ARGCYSGLYr)
   2 Water + Arginyl-Cystinyl-Glycine ⇌ L-Cysteine + Glycine + L-Arginine  (cytosol)

26. Metabolism (Formation/Degradation) of ArgCysSer (ARGCYSSERr)
   2 Water + Arginyl-Cystinyl-Serine ⇌ L-Cysteine + L-Serine + L-Arginine  (cytosol)

27. Metabolism (Formation/Degradation) of ArgGluGlu (ARGGLUGLUr)
   2 Water + Arginyl-Glutamyl-Glutamate ⇌ 2 L-Glutamate + L-Arginine  (cytosol)

28. Metabolism (Formation/Degradation) of ArgGluPro (ARGGLUPROr)
   2 Water + Arginyl-Glutamyl-Proline ⇌ L-Glutamate + L-Arginine + L-Proline  (cytosol)

29. Metabolism (Formation/Degradation) of ArgGlyGly (ARGGLYGLYr)
   L-Arginine + Glycyl-Glycine ⇌ Water + Arginyl-Glycyl-Glycine  (cytosol)

30. Metabolism (Formation/Degradation) of ArgHisThr (ARGHISTHRr)
   2 Water + Arginyl-Histidyl-Threonine ⇌ L-Threonine + L-Arginine + L-Histidine  (cytosol)

31. Metabolism (Formation/Degradation) of ArgLysAsp (ARGLYSASPr)
   2 Water + Arginyl-Lysyl-Aspartate ⇌ L-Aspartate + L-Lysine + L-Arginine  (cytosol)

32. Metabolism (Formation/Degradation) of ArgPheArg (ARGPHEARGr)
   2 Water + Arginyl-Phenylalanine-Arginine ⇌ 2 L-Arginine + L-Phenylalanine  (cytosol)

33. Metabolism (Formation/Degradation) of ArgProMet (ARGPROMETr)
   2 Water + Arginyl-Prolyl-Methionine ⇌ L-Arginine + L-Methionine + L-Proline  (cytosol)

34. Metabolism (Formation/Degradation) of ArgProThr (ARGPROTHRr)
   2 Water + Arginyl-Prolyl-Threonine ⇌ L-Threonine + L-Arginine + L-Proline  (cytosol)

35. Metabolism (Formation/Degradation) of ArgSerSer (ARGSERSERr)
   2 Water + Arginyl-Seryl-Serine ⇌ 2 L-Serine + L-Arginine  (cytosol)

36. Metabolism (Formation/Degradation) of ArgtyrVal (ARGTYRVALr)
   2 Water + Argtyrval ⇌ L-Arginine + L-Tyrosine + L-Valine  (cytosol)

37. Metabolism (Formation/Degradation) of ArgValCys (ARGVALCYSr)
   2 Water + Arginyl-Valyl-Cysteine ⇌ L-Cysteine + L-Arginine + L-Valine  (cytosol)

38. Metabolism (Formation/Degradation) of ArgValTrp (ARGVALTRPr)
   2 Water + Arginyl-Valyl-Tryptophan ⇌ L-Arginine + L-Tryptophan + L-Valine  (cytosol)

39. Metabolism (Formation/Degradation) of AsnAsnArg (ASNASNARGr)
   2 Water + Asparaginyl-Asparaginyl-Arginine ⇌ 2 L-Asparagine + L-Arginine  (cytosol)

40. Metabolism (Formation/Degradation) of GluArgLeu (GLUARGLEUr)
   2 Water + Glutaminyl-Arginyl-Leucine ⇌ L-Glutamate + L-Arginine + L-Leucine  (cytosol)

41. Metabolism (Formation/Degradation) of HisArgCys (HISARGCYSr)
   2 Water + Histidyl-Arginyl-Cysteine ⇌ L-Cysteine + L-Arginine + L-Histidine  (cytosol)

42. Metabolism (Formation/Degradation) of HisArgSer (HISARGSERr)
   2 Water + Histidyl-Arginyl-Serine ⇌ L-Serine + L-Arginine + L-Histidine  (cytosol)

43. Metabolism (Formation/Degradation) of HisPheArg (HISPHEARGr)
   2 Water + Histidyl-Phenylalanyl-Arginine ⇌ L-Arginine + L-Histidine + L-Phenylalanine  (cytosol)

44. Metabolism (Formation/Degradation) of IleArgIle (ILEARGILEr)
   2 Water + Isoleucyl-Arginyl-Isoleucine ⇌ L-Arginine + 2 L-Isoleucine  (cytosol)

45. Metabolism (Formation/Degradation) of IleGlyArg (ILEGLYARGr)
   2 Water + Isolecyl-Glycyl-Arginine ⇌ Glycine + L-Arginine + L-Isoleucine  (cytosol)

46. Metabolism (Formation/Degradation) of IleSerArg (ILESERARGr)
   2 Water + Isolecyl-Seryl-Arginine ⇌ L-Serine + L-Arginine + L-Isoleucine  (cytosol)

47. Metabolism (Formation/Degradation) of LeuProArg (LEUPROARGr)
   2 Water + Leucyl-Prolyl-Arginine ⇌ L-Arginine + L-Leucine + L-Proline  (cytosol)

48. Metabolism (Formation/Degradation) of LeuTrpArg (LEUTRPARGr)
   2 Water + Leucyl-Tryptophanyl-Arginine ⇌ L-Arginine + L-Leucine + L-Tryptophan  (cytosol)

49. Metabolism (Formation/Degradation) of LysArgLeu (LYSARGLEUr)
   2 Water + Proton + Lysyl-Arginyl-Leucine ⇌ L-Lysine + L-Arginine + L-Leucine  (cytosol)

50. Metabolism (Formation/Degradation) of LysTrpArg (LYSTRPARGr)
   2 Water + Lysyl-Tryptophanyl-Arginine ⇌ L-Lysine + L-Arginine + L-Tryptophan  (cytosol)

51. Metabolism (Formation/Degradation) of MetArgLeu (METARGLEUr)
   2 Water + Methionyl-Arginyl-Leucine ⇌ L-Arginine + L-Methionine + L-Leucine  (cytosol)

52. Metabolism (Formation/Degradation) of MetGlyArg (METGLYARGr)
   2 Water + Methionyl-Glycyl-Arginine ⇌ Glycine + L-Arginine + L-Methionine  (cytosol)

53. Metabolism (Formation/Degradation) of MetPheArg (METPHEARGr)
   2 Water + Methionyl-Phenylalanyl-Arginine ⇌ L-Arginine + L-Methionine + L-Phenylalanine  (cytosol)

54. Metabolism (Formation/Degradation) of PheProArg (PHEPROARGr)
   2 Water + Phenylalanyl-Prolyl-Arginine ⇌ L-Arginine + L-Phenylalanine + L-Proline  (cytosol)

55. Metabolism (Formation/Degradation) of ProArgAsp (PROARGASPr)
   2 Water + Prolyl-Arginyl-Aspartate ⇌ L-Aspartate + L-Arginine + L-Proline  (cytosol)

56. Metabolism (Formation/Degradation) of ProArgCys (PROARGCYSr)
   2 Water + Prolyl-Arginyl-Cysteine ⇌ L-Cysteine + L-Arginine + L-Proline  (cytosol)

57. Metabolism (Formation/Degradation) of ProLeuArg (PROLEUARGr)
   2 Water + Prolyl-Leucyl-Arginine ⇌ L-Arginine + L-Leucine + L-Proline  (cytosol)

58. Metabolism (Formation/Degradation) of ProProArg (PROPROARGr)
   2 Water + Prolyl-Prolyl-Arginine ⇌ L-Arginine + 2 L-Proline  (cytosol)

59. Metabolism (Formation/Degradation) of SerArgTrp (SERARGTRPr)
   2 Water + Seryl-Arginyl-Tryptophan ⇌ L-Serine + L-Arginine + L-Tryptophan  (cytosol)

60. Metabolism (Formation/Degradation) of SerCysArg (SERCYSARGr)
   2 Water + Seryl-Cysteinyl-Arginine ⇌ L-Cysteine + L-Serine + L-Arginine  (cytosol)

61. Metabolism (Formation/Degradation) of ThrArgtyr (THRARGTYRr)
   2 Water + Threonyl-Arginyl-Tyrosine ⇌ L-Threonine + L-Arginine + L-Tyrosine  (cytosol)

62. Metabolism (Formation/Degradation) of ThrIleArg (THRILEARGr)
   2 Water + Threonyl-Isoleucyl-Arginine ⇌ L-Threonine + L-Arginine + L-Isoleucine  (cytosol)

63. Metabolism (Formation/Degradation) of ThrMetArg (THRMETARGr)
   2 Water + Threonyl-Methionyl-Arginine ⇌ L-Threonine + L-Arginine + L-Methionine  (cytosol)

64. Metabolism (Formation/Degradation) of ThrPheArg (THRPHEARGr)
   2 Water + Threonyl-Phenylalanyl-Arginine ⇌ L-Threonine + L-Arginine + L-Phenylalanine  (cytosol)

65. Metabolism (Formation/Degradation) of ThrSerArg (THRSERARGr)
   2 Water + Threonyl-Seryl-Arginine ⇌ L-Serine + L-Threonine + L-Arginine  (cytosol)

66. Metabolism (Formation/Degradation) of ThrThrArg (THRTHRARGr)
   2 Water + Threonyl-Threonyl-Arginine ⇌ 2 L-Threonine + L-Arginine  (cytosol)

67. Metabolism (Formation/Degradation) of TrpMetArg (TRPMETARGr)
   2 Water + Tryptophanyl-Methionyl-Arginine ⇌ L-Arginine + L-Methionine + L-Tryptophan  (cytosol)

68. Metabolism (Formation/Degradation) of TyrArgGlu (TYRARGGLUr)
   2 Water + Tyrosyl-Arginyl-Glutamate ⇌ L-Glutamate + L-Arginine + L-Tyrosine  (cytosol)

69. Metabolism (Formation/Degradation) of TyrArgSer (TYRARGSERr)
   2 Water + Tyrosyl-Arginyl-Serine ⇌ L-Serine + L-Arginine + L-Tyrosine  (cytosol)

70. Metabolism (Formation/Degradation) of TyrAspArg (TYRASPARGr)
   2 Water + Tyrosyl-Aspartyl-Arginine ⇌ L-Aspartate + L-Arginine + L-Tyrosine  (cytosol)

71. Metabolism (Formation/Degradation) of TyrLeuArg (TYRLEUARGr)
   2 Water + Tyrosyl-Leucyl-Arginine ⇌ L-Arginine + L-Tyrosine + L-Leucine  (cytosol)

72. Metabolism (Formation/Degradation) of ValArgGly (VALARGGLYr)
   2 Water + Valyl-Arginyl-Glycine ⇌ Glycine + L-Arginine + L-Valine  (cytosol)

73. Metabolism (Formation/Degradation) of ValPheArg (VALPHEARGr)
   2 Water + Valyl-Phenylalanyl-Arginine ⇌ L-Arginine + L-Phenylalanine + L-Valine  (cytosol)

74. Metabolism (Formation/Degradation) of ValSerArg (VALSERARGr)
   2 Water + Valyl-Seryl-Arginine ⇌ L-Serine + L-Arginine + L-Valine  (cytosol)

75. Metabolism (Formation/Degradation) of CysSerMet (CYSSERMETr)
   2 Water + Cystyl-Seryl-Methionine ⇌ L-Cysteine + L-Serine + L-Methionine  (cytosol)

76. Metabolism (Formation/Degradation) of AsnCysCys (ASNCYSCYSr)
   2 Water + Asparaginyl-Cysteinyl-Cysteine ⇌ L-Asparagine + 2 L-Cysteine  (cytosol)

77. Metabolism (Formation/Degradation) of AsnMetPro (ASNMETPROr)
   2 Water + Asparaginyl-Methionyl-Proline ⇌ L-Asparagine + L-Methionine + L-Proline  (cytosol)

78. Metabolism (Formation/Degradation) of AsnPheAsp (ASNPHEASPr)
   2 Water + Asparaginyl-Phenylalanyl-Aspartate ⇌ L-Aspartate + L-Asparagine + L-Phenylalanine  (cytosol)

79. Metabolism (Formation/Degradation) of AsnPheCys (ASNPHECYSr)
   2 Water + Asparaginyl-Phenylalanyl-Cysteine ⇌ L-Asparagine + L-Cysteine + L-Phenylalanine  (cytosol)

80. Metabolism (Formation/Degradation) of AsntyrGly (ASNTYRGLYr)
   2 Water + Asparaginyl-Tyrosyl-Glycine ⇌ L-Asparagine + Glycine + L-Tyrosine  (cytosol)

81. Metabolism (Formation/Degradation) of AsntyrPhe (ASNTYRPHEr)
   2 Water + Asparaginyl-Tyrosyl-Phenylalanine ⇌ L-Asparagine + L-Tyrosine + L-Phenylalanine  (cytosol)

82. Metabolism (Formation/Degradation) of AsntyrThr (ASNTYRTHRr)
   2 Water + Asparaginyl-Tyrosyl-Threonine ⇌ L-Asparagine + L-Threonine + L-Tyrosine  (cytosol)

83. Metabolism (Formation/Degradation) of AspAsnGlu (ASPASNGLUr)
   2 Water + Aspartyl-Asparaginyl-Glutamate ⇌ L-Glutamate + L-Aspartate + L-Asparagine  (cytosol)

84. Metabolism (Formation/Degradation) of AspValAsn (ASPVALASNr)
   2 Water + Aspartyl-Valyl-Asparagine ⇌ L-Aspartate + L-Asparagine + L-Valine  (cytosol)

85. Metabolism (Formation/Degradation) of CysAsnMet (CYSASNMETr)
   2 Water + Cystyl-Asparaginyl-Methionine ⇌ L-Asparagine + L-Cysteine + L-Methionine  (cytosol)

86. Metabolism (Formation/Degradation) of CystyrAsn (CYSTYRASNr)
   2 Water + Cystyl-Tyrosyl-Asparagine ⇌ L-Asparagine + L-Cysteine + L-Tyrosine  (cytosol)

87. Metabolism (Formation/Degradation) of GlnAsnGln (GLNASNGLNr)
   2 Water + Glutaminyl-Asparaginyl-Glutamine ⇌ L-Asparagine + 2 L-Glutamine  (cytosol)

88. Metabolism (Formation/Degradation) of GluAsnLeu (GLUASNLEUr)
   2 Water + Glutaminyl-Asparaginyl-Leucine ⇌ L-Glutamate + L-Asparagine + L-Leucine  (cytosol)

89. Metabolism (Formation/Degradation) of GlyHisAsn (GLYHISASNr)
   2 Water + Glycyl-Histidyl-Asparagine ⇌ L-Asparagine + Glycine + L-Histidine  (cytosol)

90. Metabolism (Formation/Degradation) of IleAsnHis (ILEASNHISr)
   2 Water + Isoleucyl-Asparaginyl-Histidine ⇌ L-Asparagine + L-Histidine + L-Isoleucine  (cytosol)

91. Metabolism (Formation/Degradation) of LeuAsnAsp (LEUASNASPr)
   2 Water + Leucyl-Asparaginyl-Aspartate ⇌ L-Aspartate + L-Asparagine + L-Leucine  (cytosol)

92. Metabolism (Formation/Degradation) of MetAsntyr (METASNTYRr)
   2 Water + Methionyl-Asparaginyl-Tyrosine ⇌ L-Asparagine + L-Methionine + L-Tyrosine  (cytosol)

93. Metabolism (Formation/Degradation) of PheAsnMet (PHEASNMETr)
   2 Water + Phenylalanyl-Asparaginyl-Methionine ⇌ L-Asparagine + L-Methionine + L-Phenylalanine  (cytosol)

94. Metabolism (Formation/Degradation) of PhePheAsn (PHEPHEASNr)
   2 Water + Phenylalanyl-Phenylalaninyl-Asparagine ⇌ L-Asparagine + 2 L-Phenylalanine  (cytosol)

95. Metabolism (Formation/Degradation) of ProAsnCys (PROASNCYSr)
   2 Water + Prolyl-Asparaginyl-Cysteine ⇌ L-Asparagine + L-Cysteine + L-Proline  (cytosol)

96. Metabolism (Formation/Degradation) of ThrAsntyr (THRASNTYRr)
   2 Water + Threonyl-Asparaginyl-Tyrosine ⇌ L-Asparagine + L-Threonine + L-Tyrosine  (cytosol)

97. Metabolism (Formation/Degradation) of ValHisAsn (VALHISASNr)
   2 Water + Valyl-Histidyl-Asparagine ⇌ L-Asparagine + L-Histidine + L-Valine  (cytosol)

98. Metabolism (Formation/Degradation) of AspHisCys (ASPHISCYSr)
   2 Water + Aspartyl-Histidyl-Cysteine ⇌ L-Aspartate + L-Cysteine + L-Histidine  (cytosol)

99. Metabolism (Formation/Degradation) of AspGlu (ASPGLUr)
   Water + Aspartyl-Glutamate ⇌ L-Glutamate + L-Aspartate  (cytosol)

100. Metabolism (Formation/Degradation) of AspGluPro (ASPGLUPROr)
   2 Water + Aspartyl-Glutamyl-Proline ⇌ L-Glutamate + L-Aspartate + L-Proline  (cytosol)

101. Metabolism (Formation/Degradation) of AspGluTrp (ASPGLUTRPr)
   2 Water + Aspartyl-Glutamyl-Tryptophan ⇌ L-Glutamate + L-Aspartate + L-Tryptophan  (cytosol)

102. Metabolism (Formation/Degradation) of AspHisPro (ASPHISPROr)
   2 Water + Aspartyl-Histidyl-Proline ⇌ L-Aspartate + L-Histidine + L-Proline  (cytosol)

103. Metabolism (Formation/Degradation) of AspLysGlu (ASPLYSGLUr)
   2 Water + Aspartyl-Lysyl-Glutamate ⇌ L-Glutamate + L-Aspartate + L-Lysine  (cytosol)

104. Metabolism (Formation/Degradation) of AspLysHis (ASPLYSHISr)
   2 Water + Aspartyl-Lysyl-Histidine ⇌ L-Aspartate + L-Lysine + L-Histidine  (cytosol)

105. Metabolism (Formation/Degradation) of AspMetAsp (ASPMETASPr)
   2 Water + Aspartyl-Methionyl-Aspartate ⇌ 2 L-Aspartate + L-Methionine  (cytosol)

106. Metabolism (Formation/Degradation) of AspProLys (ASPPROLYSr)
   2 Water + Aspartyl-Prolyl-Lysine ⇌ L-Aspartate + L-Lysine + L-Proline  (cytosol)

107. Metabolism (Formation/Degradation) of CysAspPhe (CYSASPPHEr)
   2 Water + Cystyl-Aspartyl-Phenylalanine ⇌ L-Aspartate + L-Cysteine + L-Phenylalanine  (cytosol)

108. Metabolism (Formation/Degradation) of HisAsp (HISASPr)
   Water + Histidyl-Aspartate ⇌ L-Aspartate + L-Histidine  (cytosol)

109. Metabolism (Formation/Degradation) of IleAsp (ILEASPr)
   Water + Isolecyl-Aspartate ⇌ L-Aspartate + L-Isoleucine  (cytosol)

110. Metabolism (Formation/Degradation) of LeuAspLys (LEUASPLYSr)
   2 Water + Leucyl-Aspartyl-Lysine ⇌ L-Aspartate + L-Lysine + L-Leucine  (cytosol)

111. Metabolism (Formation/Degradation) of PheAsp (PHEASPr)
   Water + Phenylalanyl-Aspartate ⇌ L-Aspartate + L-Phenylalanine  (cytosol)

112. Metabolism (Formation/Degradation) of PheLeuAsp (PHELEUASPr)
   2 Water + Phenylalanyl-Leucyl-Aspartate ⇌ L-Aspartate + L-Leucine + L-Phenylalanine  (cytosol)

113. Metabolism (Formation/Degradation) of TrpAspAsp (TRPASPASPr)
   2 Water + Tryptophanyl-Aspartyl-Aspartate ⇌ 2 L-Aspartate + L-Tryptophan  (cytosol)

114. Metabolism (Formation/Degradation) of TrpValAsp (TRPVALASPr)
   2 Water + Tryptophanyl-Valyl-Aspartate ⇌ L-Aspartate + L-Tryptophan + L-Valine  (cytosol)

115. Metabolism (Formation/Degradation) of TrpGlyAsp (TRPGLYASPr)
   2 Water + Tryptophanyl-Glycyl-Aspartate ⇌ L-Aspartate + Glycine + L-Tryptophan  (cytosol)

116. Metabolism (Formation/Degradation) of GlyHisLys (GLYHISLYSr)
   2 Water + Glycyl-Histidyl-Lysine ⇌ Glycine + L-Lysine + L-Histidine  (cytosol)

117. Metabolism (Formation/Degradation) of GlyLysCys (GLYLYSCYSr)
   2 Water + Glycyl-Lysyl-Cysteine ⇌ L-Cysteine + Glycine + L-Lysine  (cytosol)

118. Metabolism (Formation/Degradation) of CysCys (CYSCYSr)
   Water + Cystyl-Cysteine ⇌ 2 L-Cysteine  (cytosol)

119. Metabolism (Formation/Degradation) of CysGlnMet (CYSGLNMETr)
   2 Water + Cystyl-Glutaminyl-Methionine ⇌ L-Cysteine + L-Glutamine + L-Methionine  (cytosol)

120. Metabolism (Formation/Degradation) of CysGluHis (CYSGLUHISr)
   2 Water + Cystyl-Glutamyl-Histidine ⇌ L-Glutamate + L-Cysteine + L-Histidine  (cytosol)

121. Metabolism (Formation/Degradation) of CysGluTrp (CYSGLUTRPr)
   2 Water + Cystyl-Glutamyl-Tryptophan ⇌ L-Glutamate + L-Cysteine + L-Tryptophan  (cytosol)

122. Metabolism (Formation/Degradation) of CysLeuThr (CYSLEUTHRr)
   2 Water + Cystyl-Leucyl-Threonine ⇌ L-Cysteine + L-Threonine + L-Leucine  (cytosol)

123. Metabolism (Formation/Degradation) of HisCysCys (HISCYSCYSr)
   2 Water + Histidyl-Cystyl-Cysteine ⇌ 2 L-Cysteine + L-Histidine  (cytosol)

124. Metabolism (Formation/Degradation) of LysCysHis (LYSCYSHISr)
   2 Water + Lysyl-Cysteinyl-Histidine ⇌ L-Cysteine + L-Lysine + L-Histidine  (cytosol)

125. Metabolism (Formation/Degradation) of ProCys (PROCYSr)
   Water + Prolyl-Cysteine ⇌ L-Cysteine + L-Proline  (cytosol)

126. Metabolism (Formation/Degradation) of TyrCysGly (TYRCYSGLYr)
   2 Water + Tyrosyl-Cysteinyl-Glycine ⇌ L-Cysteine + Glycine + L-Tyrosine  (cytosol)

127. Metabolism (Formation/Degradation) of TyrCysThr (TYRCYSTHRr)
   2 Water + Tyrosyl-Cysteinyl-Threonine ⇌ L-Cysteine + L-Threonine + L-Tyrosine  (cytosol)

128. Metabolism (Formation/Degradation) of GluThr (GLUTHRr)
   Water + Glutamyl-Threonine ⇌ L-Glutamate + L-Threonine  (cytosol)

129. Metabolism (Formation/Degradation) of GlnProGlu (GLNPROGLUr)
   2 Water + Glutaminyl-Prolyl-Glutamate ⇌ L-Glutamate + L-Glutamine + L-Proline  (cytosol)

130. Metabolism (Formation/Degradation) of GlnHisHis (GLNHISHISr)
   2 Water + Glutaminyl-Histidyl-Histidine ⇌ L-Glutamine + 2 L-Histidine  (cytosol)

131. Metabolism (Formation/Degradation) of GlnHisLys (GLNHISLYSr)
   2 Water + Glutaminyl-Histidyl-Lysine ⇌ L-Glutamine + L-Lysine + L-Histidine  (cytosol)

132. Metabolism (Formation/Degradation) of GlnLysLys (GLNLYSLYSr)
   2 Water + Glutaminyl-Lysyl-Lysine ⇌ L-Glutamine + 2 L-Lysine  (cytosol)

133. Metabolism (Formation/Degradation) of GlnLysTrp (GLNLYSTRPr)
   2 Water + Glutaminyl-Lysyl-Tryptophan ⇌ L-Glutamine + L-Lysine + L-Tryptophan  (cytosol)

134. Metabolism (Formation/Degradation) of GlnTrpGlu (GLNTRPGLUr)
   2 Water + Glutaminyl-Tryptophanyl-Glutamate ⇌ L-Glutamate + L-Glutamine + L-Tryptophan  (cytosol)

135. Metabolism (Formation/Degradation) of GlntyrLeu (GLNTYRLEUr)
   2 Water + Glutaminyl-Tyrosyl-Leucine ⇌ L-Glutamine + L-Tyrosine + L-Leucine  (cytosol)

136. Metabolism (Formation/Degradation) of HisGluGln (HISGLUGLNr)
   2 Water + Histidyl-Glutamyl-Glutamine ⇌ L-Glutamate + L-Glutamine + L-Histidine  (cytosol)

137. Metabolism (Formation/Degradation) of HisMetGln (HISMETGLNr)
   2 Water + Histidyl-Methionyl-Glutamine ⇌ L-Glutamine + L-Methionine + L-Histidine  (cytosol)

138. Metabolism (Formation/Degradation) of IleGlnGlu (ILEGLNGLUr)
   2 Water + Isolecyl-Glutaminyl-Glutamate ⇌ L-Glutamate + L-Glutamine + L-Isoleucine  (cytosol)

139. Metabolism (Formation/Degradation) of LysGlnPhe (LYSGLNPHEr)
   2 Water + Lysyl-Glutaminyl-Phenylalanine ⇌ L-Glutamine + L-Lysine + L-Phenylalanine  (cytosol)

140. Metabolism (Formation/Degradation) of MetGlntyr (METGLNTYRr)
   2 Water + Methionyl-Glutaminyl-Tyrosine ⇌ L-Glutamine + L-Methionine + L-Tyrosine  (cytosol)

141. Metabolism (Formation/Degradation) of PheGlnPhe (PHEGLNPHEr)
   2 Water + Phenylalanyl-Glutaminyl-Phenylalanine ⇌ L-Glutamine + 2 L-Phenylalanine  (cytosol)

142. Metabolism (Formation/Degradation) of PhetyrGln (PHETYRGLNr)
   2 Water + Phenylalanyl-Tyrosinyl-Glutamine ⇌ L-Glutamine + L-Tyrosine + L-Phenylalanine  (cytosol)

143. Metabolism (Formation/Degradation) of ProGlnPro (PROGLNPROr)
   2 Water + Prolyl-Glutaminyl-Proline ⇌ L-Glutamine + 2 L-Proline  (cytosol)

144. Metabolism (Formation/Degradation) of ProValGln (PROVALGLNr)
   2 Water + Prolyl-Valyl-Glutamine ⇌ L-Glutamine + L-Proline + L-Valine  (cytosol)

145. Metabolism (Formation/Degradation) of ThrGlnGlu (THRGLNGLUr)
   2 Water + Threonyl-Glutaminyl-Glutamate ⇌ L-Glutamate + L-Glutamine + L-Threonine  (cytosol)

146. Metabolism (Formation/Degradation) of ThrGlntyr (THRGLNTYRr)
   2 Water + Threonyl-Glutaminyl-Tyrosine ⇌ L-Glutamine + L-Threonine + L-Tyrosine  (cytosol)

147. Metabolism (Formation/Degradation) of TrpGlnGln (TRPGLNGLNr)
   2 Water + Tryptophanyl-Glutaminyl-Glutamine ⇌ 2 L-Glutamine + L-Tryptophan  (cytosol)

148. Metabolism (Formation/Degradation) of TrptyrGln (TRPTYRGLNr)
   2 Water + Tryptophanyl-Tyrosyl-Glutamine ⇌ L-Glutamine + L-Tyrosine + L-Tryptophan  (cytosol)

149. Metabolism (Formation/Degradation) of HisTrpHis (HISTRPHISr)
   2 Water + Histidyl-Tryptophanyl-Histidine ⇌ 2 L-Histidine + L-Tryptophan  (cytosol)

150. Metabolism (Formation/Degradation) of GluMetHis (GLUMETHISr)
   2 Water + Glutamyl-Methioninyl-Histidine ⇌ L-Glutamate + L-Methionine + L-Histidine  (cytosol)

151. Metabolism (Formation/Degradation) of GluGlu (GLUGLUr)
   Water + Glutamyl-Glutamate ⇌ 2 L-Glutamate  (cytosol)

152. Metabolism (Formation/Degradation) of GluIleLys (GLUILELYSr)
   2 Water + Glutamyl-Isoleucyl-Lysine ⇌ L-Glutamate + L-Lysine + L-Isoleucine  (cytosol)

153. Metabolism (Formation/Degradation) of GluLeu (GLULEUr)
   Water + Glutamyl-Leucine ⇌ L-Glutamate + L-Leucine  (cytosol)

154. Metabolism (Formation/Degradation) of GluMet (GLUMETr)
   Water + Glutamyl-Methionine ⇌ L-Glutamate + L-Methionine  (cytosol)

155. Metabolism (Formation/Degradation) of GluThrLys (GLUTHRLYSr)
   2 Water + Glutamyl-Threonyl-Lysine ⇌ L-Glutamate + L-Threonine + L-Lysine  (cytosol)

156. Metabolism (Formation/Degradation) of HisGlu (HISGLUr)
   Water + Histidyl-Glutamate ⇌ L-Glutamate + L-Histidine  (cytosol)

157. Metabolism (Formation/Degradation) of HisLysGlu (HISLYSGLUr)
   2 Water + Histidyl-Lysyl-Glutamate ⇌ L-Glutamate + L-Lysine + L-Histidine  (cytosol)

158. Metabolism (Formation/Degradation) of LysGluGlu (LYSGLUGLUr)
   2 Water + Lysyl-Glutamyl-Glutamate ⇌ 2 L-Glutamate + L-Lysine  (cytosol)

159. Metabolism (Formation/Degradation) of ProGluLys (PROGLULYSr)
   2 Water + Prolyl-Glutamatsyl-Lysine ⇌ L-Glutamate + L-Lysine + L-Proline  (cytosol)

160. Metabolism (Formation/Degradation) of SerGlyGlu (SERGLYGLUr)
   2 Water + Seryl-Glycyl-Glutamate ⇌ L-Glutamate + Glycine + L-Serine  (cytosol)

161. Metabolism (Formation/Degradation) of TrpGluGly (TRPGLUGLYr)
   2 Water + Tryptophanyl-Glutamyl-Glycine ⇌ L-Glutamate + Glycine + L-Tryptophan  (cytosol)

162. Metabolism (Formation/Degradation) of TrpGluLeu (TRPGLULEUr)
   2 Water + Tryptophanyl-Glutamyl-Leucine ⇌ L-Glutamate + L-Leucine + L-Tryptophan  (cytosol)

163. Metabolism (Formation/Degradation) of TrpGluPro (TRPGLUPROr)
   2 Water + Tryptophanyl-Glutamyl-Proline ⇌ L-Glutamate + L-Tryptophan + L-Proline  (cytosol)

164. Metabolism (Formation/Degradation) of TrpGlutyr (TRPGLUTYRr)
   2 Water + Tryptophanyl-Glutamyl-Tyrosine ⇌ L-Glutamate + L-Tyrosine + L-Tryptophan  (cytosol)

165. Metabolism (Formation/Degradation) of TrpThrGlu (TRPTHRGLUr)
   2 Water + Tryptophanyl-Threonyl-Glutamate ⇌ L-Glutamate + L-Threonine + L-Tryptophan  (cytosol)

166. Metabolism (Formation/Degradation) of TyrGlu (TYRGLUr)
   Water + Tyrosyl-Glutamate ⇌ L-Glutamate + L-Tyrosine  (cytosol)

167. Metabolism (Formation/Degradation) of GlytyrLys (GLYTYRLYSr)
   2 Water + Glycyl-Tyrosyl-Lysine ⇌ Glycine + L-Lysine + L-Tyrosine  (cytosol)

168. Metabolism (Formation/Degradation) of GlyLysPhe (GLYLYSPHEr)
   2 Water + Glycyl-Lysyl-Phenylalanine ⇌ Glycine + L-Lysine + L-Phenylalanine  (cytosol)

169. Metabolism (Formation/Degradation) of GlyValHis (GLYVALHISr)
   2 Water + Glycyl-Valyl-Histidine ⇌ Glycine + L-Histidine + L-Valine  (cytosol)

170. Metabolism (Formation/Degradation) of HisGlyLys (HISGLYLYSr)
   2 Water + Histidyl-Lysyl-Lysine ⇌ Glycine + L-Lysine + L-Histidine  (cytosol)

171. Metabolism (Formation/Degradation) of TrpGlyVal (TRPGLYVALr)
   2 Water + Tryptophanyl-Glycyl-Valine ⇌ Glycine + L-Tryptophan + L-Valine  (cytosol)

172. Metabolism (Formation/Degradation) of IleTrptyr (ILETRPTYRr)
   2 Water + Isolecyl-Tryptophanyl-Tyrosine ⇌ L-Tyrosine + L-Isoleucine + L-Tryptophan  (cytosol)

173. Metabolism (Formation/Degradation) of HisLysIle (HISLYSILEr)
   2 Water + Histidyl-Lysyl-Isoleucine ⇌ L-Lysine + L-Histidine + L-Isoleucine  (cytosol)

174. Metabolism (Formation/Degradation) of HisHisLys (HISHISLYSr)
   2 Water + Histidyl-Histidyl-Lysine ⇌ L-Lysine + 2 L-Histidine  (cytosol)

175. Metabolism (Formation/Degradation) of HisLysThr (HISLYSTHRr)
   2 Water + Histidyl-Lysyl-Threonine ⇌ L-Threonine + L-Lysine + L-Histidine  (cytosol)

176. Metabolism (Formation/Degradation) of HisLysVal (HISLYSVALr)
   2 Water + Histidyl-Lysyl-Valine ⇌ L-Lysine + L-Histidine + L-Valine  (cytosol)

177. Metabolism (Formation/Degradation) of HisMet (HISMETr)
   Water + Histidyl-Methionine ⇌ L-Methionine + L-Histidine  (cytosol)

178. Metabolism (Formation/Degradation) of HisProLys (HISPROLYSr)
   2 Water + Histidyl-Prolyl-Lysine ⇌ L-Lysine + L-Histidine + L-Proline  (cytosol)

179. Metabolism (Formation/Degradation) of MetHisLys (METHISLYSr)
   2 Water + Methionyl-Histidyl-Lysine ⇌ L-Lysine + L-Methionine + L-Histidine  (cytosol)

180. Metabolism (Formation/Degradation) of PheLeuHis (PHELEUHISr)
   2 Water + Phenylalanyl-Leucyl-Histidine ⇌ L-Histidine + L-Leucine + L-Phenylalanine  (cytosol)

181. Metabolism (Formation/Degradation) of ProHis (PROHISr)
   Water + Prolyl-Histidine ⇌ L-Histidine + L-Proline  (cytosol)

182. Metabolism (Formation/Degradation) of ProHistyr (PROHISTYRr)
   2 Water + Prolyl-Histidyl-Tyrosine ⇌ Proton + L-Histidine + L-Tyrosine + L-Proline  (cytosol)

183. Metabolism (Formation/Degradation) of SerLysHis (SERLYSHISr)
   2 Water + Seryl-Lysyl-Histidine ⇌ L-Serine + L-Lysine + L-Histidine  (cytosol)

184. Metabolism (Formation/Degradation) of SerTrpHis (SERTRPHISr)
   2 Water + Seryl-Tryptophanyl-Histidine ⇌ L-Serine + L-Histidine + L-Tryptophan  (cytosol)

185. Metabolism (Formation/Degradation) of ThrHisHis (THRHISHISr)
   2 Water + Threonyl-Histidinyl-Histidine ⇌ L-Threonine + 2 L-Histidine  (cytosol)

186. Metabolism (Formation/Degradation) of TrpHisMet (TRPHISMETr)
   2 Water + Tryptophanyl-Histidyl-Methionine ⇌ L-Methionine + L-Histidine + L-Tryptophan  (cytosol)

187. Metabolism (Formation/Degradation) of MetMetIle (METMETILEr)
   2 Water + Methionyl-Methionyl-Isoleucine ⇌ 2 L-Methionine + L-Isoleucine  (cytosol)

188. Metabolism (Formation/Degradation) of IleProLys (ILEPROLYSr)
   2 Water + Isolecyl-Prolyl-Lysine ⇌ L-Lysine + L-Isoleucine + L-Proline  (cytosol)

189. Metabolism (Formation/Degradation) of LysPheIle (LYSPHEILEr)
   2 Water + Lysyl-Phenylalanyl-Isoleucine ⇌ L-Lysine + L-Isoleucine + L-Phenylalanine  (cytosol)

190. Metabolism (Formation/Degradation) of LystyrIle (LYSTYRILEr)
   2 Water + Lysyl-Tyrosyl-Isoleucine ⇌ L-Lysine + L-Tyrosine + L-Isoleucine  (cytosol)

191. Metabolism (Formation/Degradation) of TrpIleLys (TRPILELYSr)
   2 Water + Tryptophanyl-Isoleucyl-Lysine ⇌ L-Lysine + L-Isoleucine + L-Tryptophan  (cytosol)

192. Metabolism (Formation/Degradation) of TrpIleTrp (TRPILETRPr)
   2 Water + Tryptophanyl-Isoleucyl-Tryptophan ⇌ L-Isoleucine + 2 L-Tryptophan  (cytosol)

193. Metabolism (Formation/Degradation) of TrpThrIle (TRPTHRILEr)
   2 Water + Tryptophanyl-Threonyl-Isoleucine ⇌ L-Threonine + L-Isoleucine + L-Tryptophan  (cytosol)

194. Metabolism (Formation/Degradation) of PhePheThr (PHEPHETHRr)
   2 Water + Phenylalanyl-Phenylalaninyl-Threonine ⇌ L-Threonine + 2 L-Phenylalanine  (cytosol)

195. Metabolism (Formation/Degradation) of LysValPhe (LYSVALPHEr)
   2 Water + Lysyl-Valyl-Phenylalanine ⇌ L-Lysine + L-Phenylalanine + L-Valine  (cytosol)

196. Metabolism (Formation/Degradation) of LysLysLys (LYSLYSLYSr)
   2 Water + Lysyl-Lysyl-Lysine ⇌ 3 L-Lysine  (cytosol)

197. Metabolism (Formation/Degradation) of LysValTrp (LYSVALTRPr)
   2 Water + Lysyl-Valyl-Tryptophan ⇌ L-Lysine + L-Tryptophan + L-Valine  (cytosol)

198. Metabolism (Formation/Degradation) of PheLysPro (PHELYSPROr)
   2 Water + Phenylalanyl-Lysyl-Proline ⇌ L-Lysine + L-Phenylalanine + L-Proline  (cytosol)

199. Metabolism (Formation/Degradation) of PheThrLys (PHETHRLYSr)
   2 Water + Phenylalanyl-Threonyl-Lysine ⇌ L-Threonine + L-Lysine + L-Phenylalanine  (cytosol)

200. Metabolism (Formation/Degradation) of PhetyrLys (PHETYRLYSr)
   2 Water + Phenylalanyl-Tyrosinyl-Lysine ⇌ L-Lysine + L-Tyrosine + L-Phenylalanine  (cytosol)

201. Metabolism (Formation/Degradation) of ProLysPro (PROLYSPROr)
   2 Water + Prolyl-Lysyl-Proline ⇌ L-Lysine + 2 L-Proline  (cytosol)

202. Metabolism (Formation/Degradation) of ProTrpLys (PROTRPLYSr)
   2 Water + Prolyl-Tryptophanyl-Lysine ⇌ L-Lysine + L-Tryptophan + L-Proline  (cytosol)

203. Metabolism (Formation/Degradation) of SerPheLys (SERPHELYSr)
   2 Water + Seryl-Phenylalanyl-Lysine ⇌ L-Serine + L-Lysine + L-Phenylalanine  (cytosol)

204. Metabolism (Formation/Degradation) of TrpLys (TRPLYSr)
   Water + Tryptophanyl-Lysine ⇌ L-Lysine + L-Tryptophan  (cytosol)

205. Metabolism (Formation/Degradation) of ValLystyr (VALLYSTYRr)
   2 Water + Valyl-Lysyl-Tyrosine ⇌ L-Lysine + L-Tyrosine + L-Valine  (cytosol)

206. Metabolism (Formation/Degradation) of Leutyrtyr (LEUTYRTYRr)
   2 Water + Leucyl-Tyrosyl-Tyrosine ⇌ 2 L-Tyrosine + L-Leucine  (cytosol)

207. Metabolism (Formation/Degradation) of LeuLeuTrp (LEULEUTRPr)
   2 Water + Leucyl-Leucyl-Tryptophan ⇌ 2 L-Leucine + L-Tryptophan  (cytosol)

208. Metabolism (Formation/Degradation) of LeuPro (LEUPROr)
   Water + Leucyl-Proline ⇌ L-Leucine + L-Proline  (cytosol)

209. Metabolism (Formation/Degradation) of LeuSerTrp (LEUSERTRPr)
   2 Water + Leucyl-Seryl-Tryptophan ⇌ L-Serine + L-Leucine + L-Tryptophan  (cytosol)

210. Metabolism (Formation/Degradation) of LeuTrp (LEUTRPr)
   Water + Leucyl-Tryptophan ⇌ L-Leucine + L-Tryptophan  (cytosol)

211. Metabolism (Formation/Degradation) of LeuVal (LEUVALr)
   Water + Leucyl-Valine ⇌ L-Leucine + L-Valine  (cytosol)

212. Metabolism (Formation/Degradation) of PheLeu (PHELEUr)
   Water + Phenylalanyl-Leucine ⇌ L-Leucine + L-Phenylalanine  (cytosol)

213. Metabolism (Formation/Degradation) of PheTrpLeu (PHETRPLEUr)
   2 Water + Phenylalanyl-Tryptophanyl-Leucine ⇌ L-Leucine + L-Tryptophan + L-Phenylalanine  (cytosol)

214. Metabolism (Formation/Degradation) of TrpLeuVal (TRPLEUVALr)
   2 Water + Tryptophanyl-Leucyl-Valine ⇌ L-Leucine + L-Tryptophan + L-Valine  (cytosol)

215. Metabolism (Formation/Degradation) of TrpProLeu (TRPPROLEUr)
   2 Water + Tryptophanyl-Prolyl-Leucine ⇌ L-Leucine + L-Tryptophan + L-Proline  (cytosol)

216. Metabolism (Formation/Degradation) of ValLeuPhe (VALLEUPHEr)
   2 Water + Valyl-Leucyl-Phenylalanine ⇌ L-Leucine + L-Phenylalanine + L-Valine  (cytosol)

217. Metabolism (Formation/Degradation) of MetTrpPhe (METTRPPHEr)
   2 Water + Methionyl-Tryptophanyl-Phenylalanine ⇌ L-Methionine + L-Tryptophan + L-Phenylalanine  (cytosol)

218. Metabolism (Formation/Degradation) of ThrtyrMet (THRTYRMETr)
   2 Water + Threonyl-Tyrosyl-Methionine ⇌ L-Threonine + L-Methionine + L-Tyrosine  (cytosol)

219. Metabolism (Formation/Degradation) of TrpMetVal (TRPMETVALr)
   2 Water + Tryptophanyl-Methionyl-Valine ⇌ L-Methionine + L-Tryptophan + L-Valine  (cytosol)

220. Metabolism (Formation/Degradation) of TyrValMet (TYRVALMETr)
   2 Water + Tyrosyl-Valyl-Methionine ⇌ L-Methionine + L-Tyrosine + L-Valine  (cytosol)

221. Metabolism (Formation/Degradation) of Phetyr (PHETYRr)
   Water + Phenylalanyl-Tyrosine ⇌ L-Tyrosine + L-Phenylalanine  (cytosol)

222. Metabolism (Formation/Degradation) of PhePhe (PHEPHEr)
   Water + Phenylalanyl-Phenylalanine ⇌ 2 L-Phenylalanine  (cytosol)

223. Metabolism (Formation/Degradation) of PheSerTrp (PHESERTRPr)
   2 Water + Phenylalanyl-Seryl-Tryptophan ⇌ L-Serine + L-Tryptophan + L-Phenylalanine  (cytosol)

224. Metabolism (Formation/Degradation) of ProPhe (PROPHEr)
   Water + Prolyl-Phenylalanine ⇌ L-Phenylalanine + L-Proline  (cytosol)

225. Metabolism (Formation/Degradation) of TrpPhe (TRPPHEr)
   Water + Tryptophanyl-Phenylalanine ⇌ L-Tryptophan + L-Phenylalanine  (cytosol)

226. Metabolism (Formation/Degradation) of TyrPhetyr (TYRPHETYRr)
   2 Water + Tyrosyl-Phenylalanyl-Tyrosine ⇌ 2 L-Tyrosine + L-Phenylalanine  (cytosol)

227. Metabolism (Formation/Degradation) of TyrTrpPhe (TYRTRPPHEr)
   2 Water + Tyrosyl-Tryptophanyl-Phenylalanine ⇌ L-Tyrosine + L-Tryptophan + L-Phenylalanine  (cytosol)

228. Metabolism (Formation/Degradation) of ValTrpPhe (VALTRPPHEr)
   2 Water + Valyl-Tryptophanyl-Phenylalanine ⇌ L-Tryptophan + L-Phenylalanine + L-Valine  (cytosol)

229. Metabolism (Formation/Degradation) of ProTrpThr (PROTRPTHRr)
   2 Water + Prolyl-Tryptophanyl-Threonine ⇌ L-Threonine + L-Tryptophan + L-Proline  (cytosol)

230. Metabolism (Formation/Degradation) of ProProPro (PROPROPROr)
   2 Water + Prolyl-Prolyl-Proline ⇌ 3 L-Proline  (cytosol)

231. Metabolism (Formation/Degradation) of TrpProVal (TRPPROVALr)
   2 Water + Tryptophanyl-Prolyl-Valine ⇌ L-Tryptophan + L-Proline + L-Valine  (cytosol)

232. Metabolism (Formation/Degradation) of ValProTrp (VALPROTRPr)
   2 Water + Valyl-Prolyl-Tryptophan ⇌ L-Tryptophan + L-Proline + L-Valine  (cytosol)

233. Metabolism (Formation/Degradation) of TrpGlyLeu (TRPGLYLEUr)
   L-Tryptophan + Glycylleucine ⇌ Water + Tryptophanyl-Glycyl-Leucine  (cytosol)

234. Metabolism (Formation/Degradation) of TrpGlyPhe (TRPGLYPHEr)
   L-Tryptophan + Glycyl-Phenylalanine ⇌ Water + Tryptophanyl-Glycyl-Phenylalanine  (cytosol)

235. Metabolism (Formation/Degradation) of TrpProGly (TRPPROGLYr)
   L-Tryptophan + L-Prolinylglycine ⇌ Water + Proton + Tryptophanyl-Prolyl-Glycine  (cytosol)

236. Metabolism (Formation/Degradation) of TrpSertyr (TRPSERTYRr)
   2 Water + Tryptophanyl-Seryl-Tyrosine ⇌ L-Serine + L-Tyrosine + L-Tryptophan  (cytosol)

237. Metabolism (Formation/Degradation) of TrpThrtyr (TRPTHRTYRr)
   2 Water + Tryptophanyl-Threonyl-Tyrosine ⇌ L-Threonine + L-Tyrosine + L-Tryptophan  (cytosol)

238. Metabolism (Formation/Degradation) of TyrThr (TYRTHRr)
   Water + Tyrosyl-Threonine ⇌ L-Threonine + L-Tyrosine  (cytosol)

239. Metabolism (Formation/Degradation) of Trptyrtyr (TRPTYRTYRr)
   2 Water + Tryptophanyl-Tyrosyl-Tyrosine ⇌ 2 L-Tyrosine + L-Tryptophan  (cytosol)

240. Metabolism (Formation/Degradation) of ValTrpVal (VALTRPVALr)
   2 Water + Valyl-Tryptophanyl-Valine ⇌ L-Tryptophan + 2 L-Valine  (cytosol)

241. Metabolism (Formation/Degradation) of ValVal (VALVALr)
   Water + Valyl-Valine ⇌ 2 L-Valine  (cytosol)

242. Metabolism (Formation/Degradation) of Tyrtyr (TYRTYRr)
   Water + Tyrosyl-Tyrosine ⇌ 2 L-Tyrosine  (cytosol)